Reaction: beta-D-fructose = beta-D-Fructose_biomass
Not balanced or not checked.
Compounds:
- beta-D-fructose (MNXM1364098; chebi:28645), C6H12O6, charge 0, SMILES OC[C@H]1O[C@](O)(CO)[C@@H](O)[C@@H]1O
- beta-D-Fructose_biomass (MNXM491855; seedM:cpd29828)

The same reaction in each source database:
- ModelSEED: beta-D-Fructose = beta-D-Fructose_biomass

Names: R_Bc29

Source identifiers: ModelSEED rxn31136
MetaNetX MNXR179676
